Frascoli2014 - A dynamical model of tumour immunotherapy (BioModels BIOMD0000000787)

Publication: PMID 24759513
Annotated as: GO:0002347, GO:0001913, GO:0002419

This is a coupled ordinary differential equation model of tumour-immune dynamics, accounting for biological and clinical factors which regulate the interaction rates of cytotoxic T lymphocytes on the surface of the tumour mass.

Compartments: compartment (size 1) NCIT:C94498

Species
- V_Tumor_Volume: initial 1; NCIT:C94515
- C_Cytotoxic_T_Lymphocytes_Coverage: initial 0.1; CL:0000910; GO:0002419

Reactions
1. Tumor_Growth: (nothing) => V_Tumor_Volume
   rate = compartment * Function_for_Tumor_Growth(rho, r_t, V_Tumor_Volume)
   NCIT:C18081
2. Tumor_Killing_CTL: V_Tumor_Volume => (nothing)
   modifier: C_Cytotoxic_T_Lymphocytes_Coverage
   rate = compartment * Function_for_Tumor_Killing_CTL(rho, k, V_Tumor_Volume, min_C)
   GO:0002419, GO:0001906
3. CTL_Recruitment: (nothing) => C_Cytotoxic_T_Lymphocytes_Coverage
   modifier: V_Tumor_Volume
   rate = compartment * Function_for_CTL_Recruitment(rho, r_c, V_Tumor_Volume, C_Cytotoxic_T_Lymphocytes_Coverage)
   GO:0035698
4. CTL_Death: C_Cytotoxic_T_Lymphocytes_Coverage => (nothing)
   rate = compartment * d_c * C_Cytotoxic_T_Lymphocytes_Coverage
   GO:0008219

Rules and equations
- min_C = {1 if C_Cytotoxic_T_Lymphocytes_Coverage >= 1; otherwise C_Cytotoxic_T_Lymphocytes_Coverage}
- rho = (36 * pi)^(1 / 3)

Functions
- Function_for_CTL_Recruitment(rho, r_c, V, C) = rho * r_c * V^(2 / 3) * C
- Function_for_Tumor_Growth(rho, r_t, V) = rho * r_t * V^(2 / 3)
- Function_for_Tumor_Killing_CTL(rho, k, V, min_C) = rho * k * V^(2 / 3) * min_C

Parameters
r_t = 0.1; k = 0.2; d_c = 0.2; r_c = 0.001